A KEGG ortholog group

[Functional classification]
KEGG Orthology (KO) > Not Included in Pathway or Brite > Unclassified: metabolism > Enzymes with EC numbers

This ortholog is nudix motif 8.
KEGG ortholog K18665
Symbol: NUDT8
EC: 3.6.1.-

[Genes in model organisms]
Homo sapiens (human): NUDT8
Mus musculus (house mouse): Nudt8
Drosophila melanogaster (fruit fly): CG11095
Caenorhabditis elegans (nematode): ndx-3
Rattus norvegicus (rat): Nudt8
Danio rerio (zebrafish): nudt8

[References]
Kerr EW et al. Nudt8 is a novel CoA diphosphohydrolase that resides in the mitochondria. FEBS Lett 593:1133-1143 (2019) PMID:31004344
